Coenzyme F420 biosynthesis in Mycetohabitans rhizoxinica (strain DSM 19002 / CIP 109453 / HKI 454) (Paraburkholderia rhizoxinica)

Class: Cofactor biosynthesis

Member: 3-phospho-D-glycerate guanylyltransferase, gene cofC (RBRH_02550), UniProt E5ASS2, EC 2.7.7.106
  (2R)-3-phosphoglycerate + GTP + H(+) => 3-[(R)-glyceryl]-diphospho-5'-guanosine + diphosphate [RHEA:63440] PMID:31469543
  (2S)-2-phospholactate + GTP + H(+) => (2S)-lactyl-2-diphospho-5'-guanosine + diphosphate [RHEA:63424] PMID:31469543
  Function: Guanylyltransferase that catalyzes the activation of (2R)-3-phosphoglycerate (3PG) as 3-[(R)-glyceryl]-diphospho-5'-guanosine, via the condensation of 3PG with GTP. It is involved in the biosynthesis of a derivative of the hydride carrier cofactor coenzyme F420, 3PG-F420. Can also use (2S)-2-phospholactate (2-PL), with lower turnover, and has weak activity with phosphoenolpyruvate (PEP).
  Evidence for the pathway: experimental (PMID:31469543)
